EC 6.1.1.2: tryptophan-tRNA ligase (BRENDA) (part 4 of 6)
Reaction: ATP + L-tryptophan + tRNATrp = AMP + diphosphate + L-tryptophyl-tRNATrp

Protein in Escherichia coli: studied in [Werner 1976, Winter 1977, Drocourt 1979, Andrews 1985, Merle 1986, Azim 2008, Hughes 2010]; gene trpS [Zuniga 2002]
Natural substrates and products in Escherichia coli: ATP + L-tryptophan + tRNATrp -> AMP + diphosphate + L-tryptophan-tRNATrp [Zuniga 2002]
Substrates and products in Escherichia coli: ATP + L-tryptophan + tRNATrp -> AMP + diphosphate + L-tryptophan-tRNATrp [Werner 1976, Winter 1977, Drocourt 1979, Andrews 1985, Merle 1986]; L-tryptophan + ATP + NH3 -> L-tryptophanamide + AMP + diphosphate [Andrews 1985]; P1,P3-bis(5'-adenosyl)triphosphate + L-tryptophan + tRNATrp -> ? [Andrews 1985]; ATP + 2-azatryptophan + tRNATrp -> AMP + diphosphate + 2-azatryptophyl-tRNATrp [Azim 2008]; ATP + 4,5,6,7-tetrafluorotryptophan + tRNATrp -> AMP + diphosphate + 4,5,6,7-tetrafluorotryptophyl-tRNATrp [Azim 2008]; ATP + 4-aminotryptophan + tRNATrp -> AMP + diphosphate + 4-aminotryptophyl-tRNATrp [Azim 2008]; ATP + 4-fluorotryptophan + tRNATrp -> AMP + diphosphate + 4-fluorotryptophyl-tRNATrp [Azim 2008]; ATP + 4-hydroxytryptophan + tRNATrp -> AMP + diphosphate + 4-hydroxytryptophyl-tRNATrp [Azim 2008]; ATP + 4-methyltryptophan + tRNATrp -> AMP + diphosphate + 4-methyltryptophyl-tRNATrp [Azim 2008]; ATP + 5-aminotryptophan + tRNATrp -> AMP + diphosphate + 5-aminotryptophyl-tRNATrp [Azim 2008]; ATP + 5-bromotryptophan + tRNATrp -> AMP + diphosphate + 5-bromotryptophyl-tRNATrp [Azim 2008]; ATP + 5-fluorotryptophan + tRNATrp -> AMP + diphosphate + 5-fluorotryptophyl-tRNATrp [Azim 2008]; ATP + 5-hydroxytryptophan + tRNATrp -> AMP + diphosphate + 5-hydroxytryptophyl-tRNATrp [Azim 2008]; ATP + 5-iodotryptophan + tRNATrp -> AMP + diphosphate + 5-iodotryptophyl-tRNATrp [Azim 2008]; ATP + 5-methoxytryptophan + tRNATrp -> AMP + diphosphate + 5-methoxytryptophyl-tRNATrp [Azim 2008]; ATP + 5-methyltryptophan + tRNATrp -> AMP + diphosphate + 5-methyltryptophyl-tRNATrp [Azim 2008]; ATP + 6-aminotryptophan + tRNATrp -> AMP + diphosphate + 6-aminotryptophyl-tRNATrp [Azim 2008]; ATP + 6-fluorotryptophan + tRNATrp -> AMP + diphosphate + 6-fluorotryptophyl-tRNATrp [Azim 2008]; ATP + 6-methyltryptophan + tRNATrp -> AMP + diphosphate + 6-methyltryptophyl-tRNATrp [Azim 2008]; ATP + 7-aminotryptophan + tRNATrp -> AMP + diphosphate + 7-aminotryptophyl-tRNATrp [Azim 2008]; ATP + 7-azatryptophan + tRNATrp -> AMP + diphosphate + 7-azatryptophyl-tRNATrp [Azim 2008]; ATP + 7-methyltryptophan + tRNATrp -> AMP + diphosphate + 7-methyltryptophyl-tRNATrp [Azim 2008]; ATP + L-tryptophan + tRNATrp -> AMP + diphosphate + L-tryptophyl-tRNATrp [Azim 2008]
Cofactors in Escherichia coli: ATP [Zuniga 2002]
Inhibitors (-) in Escherichia coli: indolmycin (specifically inhibits enzyme) [Werner 1976]
KM in Escherichia coli: 0.2 mM for ATP (aminoacylation) [Drocourt 1979]; 1 mM for P1,P3-bis(5'-adenosyl)triphosphate (tryptophanamide formation) [Andrews 1985]; kinetic behavior in adenylation [Merle 1986]; 0.00062 mM for tRNATrp (recombinant mutant) [Zuniga 2002]; 0.017 mM for L-tryptophan (recombinant enzyme) [Zuniga 2002]
kcat in Escherichia coli: 5.7 s-1 for ammonia [Andrews 1985]; 13.9 s-1 for tRNATrp (recombinant mutant) [Zuniga 2002]
Function in Escherichia coli: physiological function (the Escherichia coli lysyl tRNA synthetase is responsible for misacylating the initial amber suppressor version of Saccharomyces cerevisiae tryptophanyl tRNA. Role of tRNA flexibility in molecular recognition and the engineering and evolution of tRNA specificity) [Hughes 2010]
Variants in Escherichia coli: developed an orthogonal tryptophanyl tRNA synthetase and tRNA pair, derived from Saccharomyces cerevisiae, modification of the G:C content of the anticodon stem and therefore reducing the structural flexibility of this stem eliminates misacylation by the Escherichia coli lysyl tRNA synthetase, and led to the development of a functional, orthogonal suppressor pair [Hughes 2010]
Molecular weight in Escherichia coli: sequence homology of E. coli and Bacillus stearothermophilus enzyme [Winter 1977]
Cloning in Escherichia coli: expression in strain DH5alpha [Zuniga 2002]
Application in Escherichia coli: biotechnology (EcTrpRS is used as a model system for in silicio docking studies with various Trp analogs using the FlexX-Pharm strategy. Relative binding energies for Trp analogs in TrpRS are calculated that correlate well with their translational activities in Escherichia coli. FlexX-Pharm predicted the binding sites of fluoro-, amino-, hydroxyl- and aza-containing Trp analogs within 1.5 A of Trp in the homology model of EcTrpRS) [Azim 2008]; synthesis (a functional, orthogonal suppressor tRNA pair can prove useful for the incorporation of bulky, unnatural amino acids into the genetic code. Role of tRNA flexibility in molecular recognition and the engineering and evolution of tRNA specificity) [Hughes 2010]
Names used in Escherichia coli: TrpRS [Zuniga 2002, Hughes 2010]; Tryptophanyl-tRNA synthase [Zuniga 2002]; EcTrpRS [Azim 2008]; trytophanyl-tRNA synthetase [Azim 2008]; tyrosyl tRNA synthetase [Hughes 2010]

Protein in Mus musculus: studied in [Kisselev 1993, Wakasugi 2010b]; Balb/c mice [Paley 2007]; Wars1 (P32921) [Miyanokoshi 2013, Ahn 2016]
Natural substrates and products in Mus musculus: ATP + L-tryptophan + tRNATrp -> AMP + diphosphate + L-tryptophanyl-tRNATrp [Paley 2007]; tryptamine induces tryptophanyl-tRNA synthetase-mediated neurodegeneration with neurofibrillary tangles in mouse models, the dietary supplementation with tryptophan as a tryptamine competitor may not counteract the deleterious influence of tryptamine, overview [Paley 2007]; ATP + L-tryptophan + tRNATrp -> AMP + diphosphate + L-tryptophyl-tRNATrp [Wakasugi 2010b, Miyanokoshi 2013, Ahn 2016]
Substrates and products in Mus musculus: ATP + L-tryptophan + tRNATrp -> AMP + diphosphate + L-tryptophan-tRNATrp [Kisselev 1993]
Cofactors in Mus musculus: ATP [Paley 2007, Wakasugi 2010b, Miyanokoshi 2013, Ahn 2016]
Metals and ions in Mus musculus: Mg2+ [Paley 2007]; Mg2+ (required) [Ahn 2016]
Activators (+) in Mus musculus: tryptamine induces tryptophanyl-tRNA synthetase-mediated neurodegeneration with neurofibrillary tangles in mouse models, overview [Paley 2007]
Inhibitors (-) in Mus musculus: L-tryptophan (product inhibition at physiologic concentrations) [Paley 2007]; tryptamine (a metabolic tryptophan analog that acts as a potent competitive inhibitor of TrpRS, overview) [Paley 2007]; the full-length-WRS-induced TNF-alpha and MIP-1alpha production is significantly inhibited when TLR4, MD2, and TLR2 (to lesser degree) are suppressed [Ahn 2016]
Function in Mus musculus: malfunction (the full-length-WRS-induced TNF-alpha and MIP-1alpha production is significantly inhibited when TLR4, MD2, and TLR2 (to lesser degree) are suppressed, full-length-WRS-induced neutrophil infiltration is almost ablated in the TLR4-/- and MD2-/- mice, and partially reduced in TLR2-/- mice. Although truncated WRS mutant lacking N47 can bring the two TLR4-MD2 complexes into proximity through homodimerization of the WRS catalytic domain, it may not be able to induce the functional dimerization of TLR4-MD2 to activate downstream signalling) [Ahn 2016]; physiological function (the secreted tryptophanyl-tRNA synthetase is a primary defence system against infection, it functions as an intrinsic defensive factor against infection. Administration of full-length murine WRS into Salmonella typhimurium-infected mice reduces the levels of bacteria and improves mouse survival, whereas its titration with the specific antibody aggravates the infection. Full-length WRS protects mice from typhimurium infection-induced lethality. The enzyme is secreted in N-terminal truncated form or in full-length form, the full-length wild-type enzyme, but not the short form, is rapidly secreted upon pathogen infection to prime innate immunity. Proposed working mechanism of full-length-WRS for TLR4-MD2 activation, overview) [Ahn 2016]
Expression in Mus musculus: up-regulated (interferon-gamma increases the expression of the enzyme) [Miyanokoshi 2013]
Localisation in Mus musculus: cytoplasm [Ahn 2016]; extracellular (the enzyme is secreted) [Ahn 2016]
Source tissue in Mus musculus: brain [Paley 2007]; neuron [Paley 2007]; brain (low expression) [Miyanokoshi 2013]; embryo [Miyanokoshi 2013]; embryonic stem cell (high expression) [Miyanokoshi 2013]; liver [Miyanokoshi 2013]; lung [Miyanokoshi 2013]; spleen [Miyanokoshi 2013]; uterus [Miyanokoshi 2013]; macrophage [Ahn 2016]; monocyte [Ahn 2016]
Subunits in Mus musculus: TrpRS N-terminal peptide self-assembles in double-helical fibrils in vitro [Paley 2007]
pH optimum in Mus musculus: 7.5 (assay at) [Paley 2007]
pH range in Mus musculus: 7.5 (aminoacylation assay) [Wakasugi 2010b]
Temperature optimum in Mus musculus: 37 °C (assay at) [Paley 2007]; 20 °C (aminoacylation assay) [Wakasugi 2010b]
Cloning in Mus musculus: into the vector pET20b for expression in Escherichia coli BL21DE3 cells [Wakasugi 2010b]; expressed in Hepa 1-6 cells [Miyanokoshi 2013]
Purification in Mus musculus: on a nickel affinity column [Wakasugi 2010b]
Names used in Mus musculus: TrpRS [Paley 2007, Wakasugi 2010b, Miyanokoshi 2013]; Tryptophanyl-tRNA synthetase [Paley 2007, Wakasugi 2010b, Miyanokoshi 2013, Ahn 2016]; WRS [Ahn 2016]

Protein in Archaeoglobus fulgidus: trpS (O28579) [Guo 2002]
Substrates and products in Archaeoglobus fulgidus: ATP + L-tryptophan + Archeoglobus fulgidus tRNATrp(A73, wild-type) -> AMP + diphosphate + Archeoglobus fulgidus L-tryptophanyl-tRNATrp(A73, wild-type) (preference profile regarding the discriminator base 73 of different tRNA(Trp) substrates in the order of decreasing efficiency is A, C, U, G. Modest preferences for A73 tRNA(Trp)) [Guo 2002]; ATP + L-tryptophan + Archeoglobus fulgidus tRNATrp(A73C) -> AMP + diphosphate + Archeoglobus fulgidus L-tryptophanyl-tRNATrp(A73C) (preference profile regarding the discriminator base 73 of different tRNA(Trp) substrates in the order of decreasing efficiency is A, C, U, G. Modest preferences for A73 tRNA(Trp)) [Guo 2002]; ATP + L-tryptophan + Archeoglobus fulgidus tRNATrp(A73G) -> AMP + diphosphate + Archeoglobus fulgidus L-tryptophanyl-tRNATrp(A73G) (preference profile regarding the discriminator base 73 of different tRNA(Trp) substrates in the order of decreasing efficiency is A, C, U, G. Modest preferences for A73 tRNA(Trp)) [Guo 2002]; ATP + L-tryptophan + Archeoglobus fulgidus tRNATrp(A73U) -> AMP + diphosphate + Archeoglobus fulgidus L-tryptophanyl-tRNATrp(A73U) (preference profile regarding the discriminator base 73 of different tRNA(Trp) substrates in the order of decreasing efficiency is A, C, U, G. Modest preferences for A73 tRNA(Trp)) [Guo 2002]; ATP + L-tryptophan + Bacillus subtilis tRNATrp(A73, wild-type) -> AMP + diphosphate + Bacillus subtilis L-tryptophanyl-tRNATrp(A73, wild-type) (preference profile regarding the discriminator base 73 of different tRNA(Trp) substrates in the order of decreasing efficiency is A, C, U, G. Modest preferences for A73 tRNA(Trp)) [Guo 2002]; ATP + L-tryptophan + Bacillus subtilis tRNATrp(A73C) -> AMP + diphosphate + Bacillus subtilis L-tryptophanyl-tRNATrp(A73C) (preference profile regarding the discriminator base 73 of different tRNA(Trp) substrates in the order of decreasing efficiency is A, C, U, G. Modest preferences for A73 tRNA(Trp)) [Guo 2002]; ATP + L-tryptophan + Bacillus subtilis tRNATrp(A73G) -> AMP + diphosphate + Bacillus subtilis L-tryptophanyl-tRNATrp(A73G) (preference profile regarding the discriminator base 73 of different tRNA(Trp) substrates in the order of decreasing efficiency is A, C, U, G. Modest preferences for A73 tRNA(Trp)) [Guo 2002]; ATP + L-tryptophan + Bacillus subtilis tRNATrp(A73U) -> AMP + diphosphate + Bacillus subtilis L-tryptophanyl-tRNATrp(A73U) (preference profile regarding the discriminator base 73 of different tRNA(Trp) substrates in the order of decreasing efficiency is A, C, U, G. Modest preferences for A73 tRNA(Trp)) [Guo 2002]
Substrates and products in Archaeoglobus fulgidus: ATP + L-tryptophan + bovine tRNATrp(G73, wild-type) -> AMP + diphosphate + bovine L-tryptophanyl-tRNATrp(G73, wild-type) (preference profile regarding the discriminator base 73 of different tRNA(Trp) substrates in the order of decreasing efficiency is A, C, U, G. Modest preferences for A73 tRNA(Trp)) [Guo 2002]; ATP + L-tryptophan + bovine tRNATrp(G73A) -> AMP + diphosphate + bovine L-tryptophanyl-tRNATrp(G73A) (preference profile regarding the discriminator base 73 of different tRNA(Trp) substrates in the order of decreasing efficiency is A, C, U, G. Modest preferences for A73 tRNA(Trp)) [Guo 2002]; ATP + L-tryptophan + bovine tRNATrp(G73C) -> AMP + diphosphate + bovine L-tryptophanyl-tRNATrp(G73C) (preference profile regarding the discriminator base 73 of different tRNA(Trp) substrates in the order of decreasing efficiency is A, C, U, G. Modest preferences for A73 tRNA(Trp)) [Guo 2002]; ATP + L-tryptophan + bovine tRNATrp(G73U) -> AMP + diphosphate + bovine L-tryptophanyl-tRNATrp(G73U) (preference profile regarding the discriminator base 73 of different tRNA(Trp) substrates in the order of decreasing efficiency is A, C, U, G. Modest preferences for A73 tRNA(Trp)) [Guo 2002]
KM in Archaeoglobus fulgidus: 0.00005 mM for Archeoglobus fulgidus tRNATrp(A73C) (pH 7.0, 65°C) [Guo 2002]; 0.00005 mM for Archeoglobus fulgidus tRNATrp(A73U) (pH 7.0, 65°C) [Guo 2002]; 0.00006 mM for Archeoglobus fulgidus tRNATrp(A73, wild-type) (pH 7.0, 65°C) [Guo 2002]; 0.00006 mM for Archeoglobus fulgidus tRNATrp(A73G) (pH 7.0, 65°C) [Guo 2002]; 0.00009 mM for Bacillus subtilis tRNATrp(A73, wild-type) (pH 7.0, 65°C) [Guo 2002]; 0.0001 mM for Bacillus subtilis tRNATrp(A73G) (pH 7.0, 65°C) [Guo 2002]; 0.00012 mM for Bacillus subtilis tRNATrp(A73C) (pH 7.0, 65°C) [Guo 2002]; 0.00012 mM for Bacillus subtilis tRNATrp(A73U) (pH 7.0, 65°C) [Guo 2002]; 0.00017 mM for bovine tRNATrp(G73U) (pH 7.0, 65°C) [Guo 2002]; 0.00018 mM for bovine tRNATrp(G73, wild-type) (pH 7.0, 65°C) [Guo 2002]; 0.00021 mM for bovine tRNATrp(G73A) (pH 7.0, 65°C) [Guo 2002]; 0.00022 mM for bovine tRNATrp(G73C) (pH 7.0, 65°C) [Guo 2002]
kcat in Archaeoglobus fulgidus: 0.03 s-1 for bovine tRNATrp(G73, wild-type) (pH 7.0, 65°C) [Guo 2002]; 0.04 s-1 for bovine tRNATrp(G73U) (pH 7.0, 65°C) [Guo 2002]; 0.04 s-1 for Bacillus subtilis tRNATrp(A73G) (pH 7.0, 65°C) [Guo 2002]; 0.05 s-1 for Bacillus subtilis tRNATrp(A73U) (pH 7.0, 65°C) [Guo 2002]; 0.06 s-1 for bovine tRNATrp(G73C) (pH 7.0, 65°C) [Guo 2002]; 0.06 s-1 for Bacillus subtilis tRNATrp(A73C) (pH 7.0, 65°C) [Guo 2002]; 0.07 s-1 for Archeoglobus fulgidus tRNATrp(A73G) (pH 7.0, 65°C) [Guo 2002]; 0.08 s-1 for bovine tRNATrp(G73A) (pH 7.0, 65°C) [Guo 2002]; 0.09 s-1 for Archeoglobus fulgidus tRNATrp(A73U) (pH 7.0, 65°C) [Guo 2002]; 0.11 s-1 for Archeoglobus fulgidus tRNATrp(A73C) (pH 7.0, 65°C) [Guo 2002]; 0.14 s-1 for Bacillus subtilis tRNATrp(A73, wild-type) (pH 7.0, 65°C) [Guo 2002]; 0.53 s-1 for Archeoglobus fulgidus tRNATrp(A73, wild-type) (pH 7.0, 65°C) [Guo 2002]
pH optimum in Archaeoglobus fulgidus: 7 (assay at) [Guo 2002]
Temperature optimum in Archaeoglobus fulgidus: 65 °C (assay at) [Guo 2002]
Cloning in Archaeoglobus fulgidus: expression in Escherichia coli [Guo 2002]
Names used in Archaeoglobus fulgidus: TrpRS [Guo 2002]

Protein in Streptomyces coelicolor: studied in [Vecchione 2009]; trpS1 (Q8CJX0), trpS2 (Q9KZA7) [Vecchione 2008]; gene trpRS1, an auxiliary, antibiotic-resistant tryptophanyl-tRNA synthetase gene [Vecchione 2010]
Natural substrates and products in Streptomyces coelicolor: ATP + L-tryptophan + tRNATrp -> AMP + diphosphate + L-tryptophyl-tRNATrp [Vecchione 2009, Vecchione 2008]
Cofactors in Streptomyces coelicolor: ATP [Vecchione 2009, Vecchione 2008]
Activators (+) in Streptomyces coelicolor: chuangxinmycin [Vecchione 2008]; hygromycin [Vecchione 2008]; indolmycin [Vecchione 2008]; serine hydroxamate [Vecchione 2008]
Inhibitors (-) in Streptomyces coelicolor: indolmycin, a potential antibacterial drug, completely inhibits bacterial tryptophanyl-tRNA synthetases, identifying indolmycin resistance genes leads to the discovery of a gene encoding an indolmycin-resistant isoform of tryptophanyl-tRNA synthetase [Vecchione 2009]; indolmycin [Vecchione 2008, Vecchione 2010]; chuangxinmycin [Vecchione 2010]
Function in Streptomyces coelicolor: physiological function (the auxiliary, antibiotic-resistant tryptophanyl-tRNA synthetase gene trpRS1 in Streptomyces coelicolor is regulated by a ribosome-mediated attenuator in the 5' leader of its mRNA region, overview. This regulatory element controls gene transcription in response to the physiological effects of indolmycin and chuangxinmycin, two antibiotic enzyme inhibitors. Tryptophanyl-tRNA synthetase activity is inversely correlated with antitermination of trpRS1 transcription) [Vecchione 2010]
Variants in Streptomyces coelicolor: TrpRS2(H48N) (ORF mutant, constructed for analysing the indolmycin resistance) [Vecchione 2009]; TrpRS2(H48Q) (ORF mutant, constructed for analysing the indolmycin resistance) [Vecchione 2009]; TrpRS2(L9F) (ORF mutant, constructed for analysing the indolmycin resistance) [Vecchione 2009]; TrpRS2(L9F/H48Q) (ORF mutant, constructed for analysing the indolmycin resistance) [Vecchione 2009]; TrpRS2(L9F/Q13K) (ORF mutant, constructed for analysing the indolmycin resistance) [Vecchione 2009]; TrpRS2(Q13K) (ORF mutant, constructed for analysing the indolmycin resistance) [Vecchione 2009]; TrpRS2[C(-17)A/H48Q] (locus mutant, constructed for analysing the indolmycin resistance) [Vecchione 2009]; TrpRS2[C(-17)A/L9F] (locus mutant, constructed for analysing the indolmycin resistance) [Vecchione 2009]; TrpRS2[C(-17)A] (locus mutant, constructed for analysing the indolmycin resistance) [Vecchione 2009]; TrpRS2[G(-13)T/H48Q] (locus mutant, constructed for analysing the indolmycin resistance) [Vecchione 2009]; TrpRS2[G(-13)T/L9F] (locus mutant, constructed for analysing the indolmycin resistance) [Vecchione 2009]; TrpRS2[G(-13)T] (locus mutant, constructed for analysing the indolmycin resistance) [Vecchione 2009]; a Streptomyces coelicolor TrpRS1 null mutant is constructed [Vecchione 2008]; a Streptomyces coelicolor TrpRS2 null mutant is constructed [Vecchione 2008]; H48N (naturally occuring mutation of TrpRS2) [Vecchione 2010]; H48Q (naturally occuring mutation of TrpRS2) [Vecchione 2010]; targeted deletions and missense point mutations within the trpRS1 leader deregulate transcription [Vecchione 2010]
Cloning in Streptomyces coelicolor: the vectors pMS81, pIJ10257, and pBluescript KS+ are used [Vecchione 2009]; gene trpRS1, DNA and amino acid sequence determination and analysis, the auxiliary, antibiotic-resistant tryptophanyl-tRNA synthetase gene trpRS1 in Streptomyces coelicolor is regulated by a ribosome-mediated attenuator in the 5' leader of its mRNA region, overview. This regulatory element controls gene transcription in response to the physiological effects of indolmycin and chuangxinmycin, two antibiotic enzyme inhibitors. The trpRS1 locus is a widely distributed and self-regulating antibiotic resistance cassette. Cloning of several orthologues of trpRS1 [Vecchione 2010]
Application in Streptomyces coelicolor: medicine (as producers of nearly half of the 10000 known antibiotics, Streptomyces bacteria have been particularly important in drug discovery and are a major source of drug resistance genes) [Vecchione 2009]
Names used in Streptomyces coelicolor: TrpRS2 [Vecchione 2009, Vecchione 2008, Vecchione 2010]; Tryptophanyl-tRNA synthetase [Vecchione 2009, Vecchione 2010]; TrpRS1 [Vecchione 2008, Vecchione 2010]; tryptophanyl-tRNA synthetase1 [Vecchione 2008]; tryptophanyl-tRNA synthetase2 [Vecchione 2008]

Protein in Trypanosoma brucei: isozymes TrpRS1 and TrpRS2 encoded by two distinct genes [Charriere 2006]; Tb03.5L5.820;Tb927.3.5580 (Q580R7) (the Trypanosoma brucei genome contains separate cytosolic and mitochondrial isoforms of TrpRS that are both required and have diverged in their respective tRNA recognition domains) [Merritt 2011]
Natural substrates and products in Trypanosoma brucei: ATP + L-tryptophan + tRNATrp -> AMP + diphosphate + L-tryptophanyl-tRNATrp (both TrpRS1 and TrpRS2 are essential for growth and required for cytosolic and mitochondrial tryptophanyl-tRNA formation, respectively, the edited anticodon and the mitochondria-specific thiolation of U33 in the imported tRNATrp act as antideterminants for the cytosolic TrpRS1, the mitochondrion of Trypanosoma brucei does not encode any tRNAs, this deficiency is compensated for by the import of a small fraction of nearly all of its cytosolic tRNAs from the host) [Charriere 2006]; ATP + L-tryptophan + tRNATrp -> AMP + diphosphate + L-tryptophyl-tRNATrp [Merritt 2011]
Substrates and products in Trypanosoma brucei: ATP + L-tryptophan + tRNATrp -> AMP + diphosphate + L-tryptophanyl-tRNATrp (because of editing in the mitochondrion, cytosolic and mitochondrial tRNATrp differ in an anticodon nucleotide and substrate specificity, although neither enzyme is able to recognize in vitro transcripts corresponding to unedited or edited tRNATrp, both efficiently aminoacylate isolated Trypanosoma brucei cytosolic tRNA in in vitro charging assays, overview) [Charriere 2006]; ATP + L-tryptophan + tRNATrp -> AMP + diphosphate + L-tryptophyl-tRNATrp (neither isoform is capable of charging recombinant Escherichia coli tRNATrp, they are specific for trypanosomal tRNATrp) [Merritt 2011]
Cofactors in Trypanosoma brucei: ATP [Charriere 2006, Merritt 2011]
Metals and ions in Trypanosoma brucei: Mg2+ [Charriere 2006]; Mg2+ (required) [Merritt 2011]
Function in Trypanosoma brucei: evolution (the Trypanosoma brucei genome contains separate cytosolic and mitochondrial isoforms of TrpRS that are both required and have diverged in their respective tRNA recognition domains) [Merritt 2011]; physiological function (the organism requires a separate mitochondrial TrpRS isoform because the majority of tRNATrp in the trypanosomatid mitochondrion is posttranscriptionally modified by thiolation of U33 and by RNA-editing of the anticodon, residues 34-36, from CCA to UCA) [Merritt 2011]
Localisation in Trypanosoma brucei: cytosol (isozyme TrpRS1) [Charriere 2006]; mitochondrion (isozyme TrpRS2 contains a mitochondrial targeting signal, two genes exist due to the need for a mitochondrial synthetase with extended substrate specificity to achieve aminoacylation of the imported thiolated and edited tRNATrp) [Charriere 2006]; most trypanosomal aminoacyl-tRNA synthetases are encoded by single-copy genes, suggesting the use of the same enzyme in the cytosol and mitochondrion [Charriere 2006]; cytosol [Merritt 2011]
Subunits in Trypanosoma brucei: amino acid sequence and structure comparisons of Entamoeba histolytica, Trypanosoma brucei, and Cryptosporidium parvum, overview [Merritt 2011]
pH optimum in Trypanosoma brucei: 7 (assay at) [Merritt 2011]
Temperature optimum in Trypanosoma brucei: 22 °C (assay at room temperature) [Merritt 2011]
Crystal structure in Trypanosoma brucei: cytosolic isoform, sitting drop vapor diffusion at room temperature, 0.0001 ml of 17.8 mg/ml protein in 0.5 M NaCl, 25 mM HEPES, pH 7.5, 5% glycerol, and 0.025% Na-azide plus 1mM tris(2-carboxyethyl)phosphine is mixed with 0.0002 ml of reservoir solution containing 0.2 M Na malonate, pH 7.0, and 20% w/v PEG 3350. triclinic crystals X-ray diffraction structure determination and analysis at 2.8 A resolution [Merritt 2011]
Cloning in Trypanosoma brucei: isozymes TrpRS1 and TrpRS2 encoded by two distinct genes, phylogenetic tree, expression in Escherichia coli [Charriere 2006]
Purification in Trypanosoma brucei: recombinant isozymes TrpRS1 and TrpRS2 from Escherichia coli to over 95% purity [Charriere 2006]
Names used in Trypanosoma brucei: TrpRS [Charriere 2006, Merritt 2011]; Tryptophanyl-tRNA synthetase [Charriere 2006, Merritt 2011]; TrpRS is a class I aminoacyl-tRNA synthetase characterized by a Rossmann-fold catalytic domain whose active site is recognizable by the presence of two conserved sequence motifs with consensus sequences HIGH and KMSKS [Merritt 2011]

Protein in Lupinus luteus: studied in [Jakubowski 1975]
Substrates and products in Lupinus luteus: ATP + L-tryptophan + tRNATrp -> AMP + diphosphate + L-tryptophan-tRNATrp [Jakubowski 1975]; not: dATP [Jakubowski 1975]
Metals and ions in Lupinus luteus: KCl (optimal concentration: 50 mM) [Jakubowski 1975]; Mg2+ (Km: 1.5 mM) [Jakubowski 1975]
Inhibitors (-) in Lupinus luteus: dATP [Jakubowski 1975]; NEM [Jakubowski 1975]; p-hydroxymercuribenzoate [Jakubowski 1975]
KM in Lupinus luteus: 0.0002 mM for tRNATrp [Jakubowski 1975]; 0.005 mM for Trp [Jakubowski 1975]; 0.03 mM for ATP [Jakubowski 1975]
Specific activity in Lupinus luteus: 0.45 µmol/min/mg [Jakubowski 1975]
Source tissue in Lupinus luteus: seed [Jakubowski 1975]
Subunits in Lupinus luteus: tetramer (possibly 4 * 37000, SDS-PAGE) [Jakubowski 1975]
Molecular weight in Lupinus luteus: 37000 Da (possibly 4 * 37000, SDS-PAGE) [Jakubowski 1975]; 200000 Da (gel filtration) [Jakubowski 1975]
pH optimum in Lupinus luteus: 6.5-7.5 (in cacodylate buffer) [Jakubowski 1975]; 8 (in phosphate buffer) [Jakubowski 1975]; 8.5 (in Hepes buffer) [Jakubowski 1975]; 8.5-9.2 (in Tris buffer) [Jakubowski 1975]
Stability in Lupinus luteus: requires intact -SH groups for their activity [Jakubowski 1975]
Storage in Lupinus luteus: -20°C, 50% v/v glycerol, 5 mM potassium phosphate buffer, pH 6.8, 1 mM 2-mercaptoethanol [Jakubowski 1975]

Protein in Staphylococcus epidermidis: trpS (Q8CT69) (strain ATCC 12228; strains ATCC 12228 and ATCC 35984) [Wu 2007]
Natural substrates and products in Staphylococcus epidermidis: ATP + L-tryptophan + tRNATrp -> AMP + diphosphate + L-tryptophanyl-tRNATrp (the enzyme is essential for translation) [Wu 2007]
Substrates and products in Staphylococcus epidermidis: ATP + L-tryptophan + tRNATrp -> AMP + diphosphate + L-tryptophanyl-tRNATrp [Wu 2007]
Cofactors in Staphylococcus epidermidis: ATP [Wu 2007]
Metals and ions in Staphylococcus epidermidis: Mg2+ [Wu 2007]
Inhibitors (-) in Staphylococcus epidermidis: 2-[5-[(6-(ethoxycarbonyl)-5-(4-fluorophenyl)-3-oxo-7-phenyl-5H-[1,3]thiazolo[3,2-a]pyrimidin-2(3H)-ylidene)methyl]-2-furyl]benzoic acid [Wu 2007]; 3-[(4-[[4-oxo-2-(phenylimino)-1,3-thiazolidin-5-ylidene]methyl]phenoxy) methyl]benzoic acid [Wu 2007]; 3-[[([[2-(4-chlorophenyl)-4-quinolinyl]carbonyl]amino)carbothioyl]amino]benzoic acid [Wu 2007]; screening for SeWRS inhibitors, binding site mapping and virtual screening, modeling, overview, MIC values, and cytotoxic activities of inhibitors, overview [Wu 2007]
IC50 in Staphylococcus epidermidis: 0.0151 mM for 3-[(4-[[4-oxo-2-(phenylimino)-1,3-thiazolidin-5-ylidene]methyl]phenoxy) methyl]benzoic acid (pH 8.0, 25°C, assay method b) [Wu 2007]; 0.0183 mM for 3-[(4-[[4-oxo-2-(phenylimino)-1,3-thiazolidin-5-ylidene]methyl]phenoxy) methyl]benzoic acid (pH 8.0, 25°C, assay method a) [Wu 2007]; 0.0187 mM for 2-[5-[(6-(ethoxycarbonyl)-5-(4-fluorophenyl)-3-oxo-7-phenyl-5H-[1,3]thiazolo[3,2-a]pyrimidin-2(3H)-ylidene)methyl]-2-furyl]benzoic acid (pH 8.0, 25°C, assay method b) [Wu 2007]; 0.0228 mM for 2-[5-[(6-(ethoxycarbonyl)-5-(4-fluorophenyl)-3-oxo-7-phenyl-5H-[1,3]thiazolo[3,2-a]pyrimidin-2(3H)-ylidene)methyl]-2-furyl]benzoic acid (pH 8.0, 25°C, assay method a) [Wu 2007]; 0.0352 mM for 3-[[([[2-(4-chlorophenyl)-4-quinolinyl]carbonyl]amino)carbothioyl]amino]benzoic acid (pH 8.0, 25°C, assay method b) [Wu 2007]; 0.0422 mM for 3-[[([[2-(4-chlorophenyl)-4-quinolinyl]carbonyl]amino)carbothioyl]amino]benzoic acid (pH 8.0, 25°C, assay method a) [Wu 2007]
pH optimum in Staphylococcus epidermidis: 8 (assay at) [Wu 2007]
Temperature optimum in Staphylococcus epidermidis: 25 °C (assay at) [Wu 2007]
Names used in Staphylococcus epidermidis: Tryptophanyl-tRNA synthetase [Wu 2007]; WRS [Wu 2007]

References:
[Jakubowski 1975] Jakubowski, H.; Pawelkiewicz, J. The plant aminoacyl-tRNA synthetases. Purification and characterization of valyl-tRNA, tryptophanyl-tRNA and seryl-tRNA synthetases from yellow lupin seeds (1975), Eur. J. Biochem., 52, 301-310.
[Kisselev 1993] Kisselev, L.L. Mammalian tryptophanyl-tRNA synthetases (1993), Biochimie, 75, 1027-1039.
[Werner 1976] Werner, R.G.; Thorpe, L.F.; Reuter, W.; Nierhaus, K.H. Indolmycin inhibits prokaryotic tryptophanyl-tRNA ligase (1976), Eur. J. Biochem., 68, 1-3.
[Winter 1977] Winter, G.P.; Hartley, B.S.; McLachlan, A.D.; Lee, M.; Muench, K.H. Sequence homologies between the tryptophanyl tRNA synthetases of Bacillus stearothermophilus and Escherichia coli (1977), FEBS Lett., 82, 348-350.
[Drocourt 1979] Drocourt, J.L.; Thang, D.C.; Buckingham, R.H.; Thang M.N. Blue dextran Sepharose chromatography of the tryptophanyl-tRNA synthetase of E. coli. A potential application for the purification of the enzyme (1979), Nucleic Acids Res., 6, 2919-2928.
[Andrews 1985] Andrews, D.; Trezeguet, V.; Merle, M.; Graves, P.V.; Muench, K.H.; Labouesse, B. Tryptophanamide formation by Escherichia coli tryptophanyl-tRNA synthetase (1985), Eur. J. Biochem., 146, 201-209.
[Merle 1986] Merle, M.L.; Trezeguet, V.; Graves, P.; Andrews, D.; Muench, K.H.; Labouesse, B. Tryptophanyl adenylate formation by tryptophanyl-tRNA synthetase from Escherichia coli (1986), Biochemistry, 25, 1115-1123.
[Zuniga 2002] Zuniga, R.; Salazar, J.; Canales, M.; Orellana, O. A dispensable peptide from Acidithiobacillus ferrooxidans tryptophanyl-tRNA synthetase affects tRNA binding (2002), FEBS Lett., 532, 387-390.
[Wu 2007] Wu, Y.; Yu, K.; Xu, B.; Chen, L.; Chen, X.; Mao, J.; Danchin, A.; Shen, X.; Qu, D.; Jiang, H. Potent and selective inhibitors of Staphylococcus epidermidis tryptophanyl-tRNA synthetase (2007), J. Antimicrob. Chemother., 60, 502-509.
[Paley 2007] Paley, E.L.; Denisova, G.; Sokolova, O.; Posternak, N.; Wang, X.; Brownell, A.L. Tryptamine induces tryptophanyl-tRNA synthetase-mediated neurodegeneration with neurofibrillary tangles in human cell and mouse models (2007), Neuromolecular Med., 9, 55-82.
[Charriere 2006] Charriere, F.; Helgadottir, S.; Horn, E.K.; Soell, D.; Schneider, A. Dual targeting of a single tRNA(Trp) requires two different tryptophanyl-tRNA synthetases in Trypanosoma brucei (2006), Proc. Natl. Acad. Sci. USA, 103, 6847-6852.
[Azim 2008] Azim, M.K.; Budisa, N. Docking of tryptophanyl [corrected tryptophan] analogs to trytophanyl-tRNA synthetase: implications for non-canonical amino acid incorporations (2008), Biol. Chem., 389, 1173-1182.
[Vecchione 2009] Vecchione, J.J.; Sello, J.K. A novel tryptophanyl-tRNA synthetase gene confers high-level resistance to indolmycin (2009), Antimicrob. Agents Chemother., 53, 3972-3980.
[Wakasugi 2010b] Wakasugi, K. Species-specific differences in the regulation of the aminoacylation activity of mammalian tryptophanyl-tRNA synthetases (2010), FEBS Lett., 584, 229-232.
[Vecchione 2008] Vecchione, J.J.; Sello, J.K. Characterization of an inducible, antibiotic-resistant aminoacyl-tRNA synthetase gene in Streptomyces coelicolor (2008), J. Bacteriol., 190, 6253-6257.
[Vecchione 2010] Vecchione, J.J.; Sello, J.K. Regulation of an auxiliary, antibiotic-resistant tryptophanyl-tRNA synthetase gene via ribosome-mediated transcriptional attenuation (2010), J. Bacteriol., 192, 3565-3573.
[Merritt 2011] Merritt, E.A.; Arakaki, T.L.; Gillespie, R.; Napuli, A.J.; Kim, J.E.; Buckner, F.S.; Van Voorhis, W.C.; Verlinde, C.L.; Fan, E.; Zucker, F.; Hol, W.G. Crystal structures of three protozoan homologs of tryptophanyl-tRNA synthetase (2011), Mol. Biochem. Parasitol., 177, 20-28.
[Hughes 2010] Hughes, R.A.; Ellington, A.D. Rational design of an orthogonal tryptophanyl nonsense suppressor tRNA (2010), Nucleic Acids Res., 38, 6813-6830.
[Guo 2002] Guo, Q.; Gong, Q.; Tong, K.L.; Vestergaard, B.; Costa, A.; Desgres, J.; Wong, M.; Grosjean, H.; Zhu, G.; Wong, J.T.; Xue, H. Recognition by tryptophanyl-tRNA synthetases of discriminator base on tRNATrp from three biological domains (2002), J. Biol. Chem., 277, 14343-14349.
[Miyanokoshi 2013] Miyanokoshi, M.; Tanaka, T.; Tamai, M.; Tagawa, Y.; Wakasugi, K. Expression of the rodent-specific alternative splice variant of tryptophanyl-tRNA synthetase in murine tissues and cells (2013), Sci. Rep., 3, 3477.
[Ahn 2016] Ahn, Y.H.; Park, S.; Choi, J.J.; Park, B.K.; Rhee, K.H.; Kang, E.; Ahn, S.; Lee, C.H.; Lee, J.S.; Inn, K.S.; Cho, M.L.; Park, S.H.; Park, K.; Park, H.J.; Lee, J.H.; Park, J.W.; Kwon, N.H.; Shim, H.; Han, B.W.; Kim, P.; Lee, J.Y.; Jeon, Y.; Huh, J.W.; Jin, M.; Kim, S. Secreted tryptophanyl-tRNA synthetase as a primary defence system against infection (2016), Nat. Microbiol., 2, 16191 .